Regulatory pathway of SEH
Positive Regulation of Staphylococcal Enterotoxin H by Rot (Repressor of Toxin) Protein and Its Importance in Clonal Complex 81 Subtype 1 Lineage-Related Food Poisoning. Yusuke Sato'o, et al. Appl Environ Microbiol. 2015 Nov;81(22):7782-7790. PMC4616944, F3

Regulatory pathway of SEH. Arrowheads, upregulation; circle heads, downregulation; black lines, found in this study; gray lines, found in previous studies (, , , ).

Text mining of the figure suggests these Homo sapiens genes: ZFYVE9, SAR1A, SARS1, SARS2, EPHX2
